MNXR185146: reaction in the MetaNetX namespace

Reaction: L-1-PHOSPHATIDYL-ETHANOLAMINE + an E. coli osmoregulated periplasmic glucan (OPG) = DIACYLGLYCEROL + an E. coli osmoregulated periplasmic glucan with phosphotidylethanolamine substituent
Mass and charge balanced.
Compounds:
- L-1-PHOSPHATIDYL-ETHANOLAMINE (MNXM1108119; seedM:cpd27339), C7H12NO8P*2, charge 0, SMILES [*]C(=O)OC[C@H](COP(=O)([O-])OCC[NH3+])OC([*])=O
- an E. coli osmoregulated periplasmic glucan (OPG) (MNXM148913; metacycM:CPD-16398), C24H40O21*2, charge 0, SMILES [*]O[C@@H]1O[C@H](CO)[C@@H](O)[C@H](O)[C@H]1O[C@@H]1O[C@H](CO[C@@H]2O[C@H](CO)[C@@H](O)[C@H](O)[C@H]2O)[C@@H](O)[C@H](O)[C@H]1O[C@@H]1O[C@H](CO)[C@@H](O)[C@H](O)[C@H]1O[*]
- DIACYLGLYCEROL (MNXM1108365; seedM:cpd26855), C5H6O5*2, charge 0, SMILES [*]C(=O)OCC(CO)OC([*])=O
- an E. coli osmoregulated periplasmic glucan with phosphotidylethanolamine substituent (MNXM148914; metacycM:CPD-16401), C26H46NO24P*2, charge 0, SMILES [*]O[C@@H]1O[C@H](CO)[C@@H](O)[C@H](O)[C@H]1O[C@@H]1O[C@H](CO[C@@H]2O[C@H](COP(=O)([O-])OCC[NH3+])[C@@H](O)[C@H](O)[C@H]2O)[C@@H](O)[C@H](O)[C@H]1O[C@@H]1O[C@H](CO)[C@@H](O)[C@H](O)[C@H]1O[*]

The same reaction in each source database:
- ModelSEED rxn43428: L-1-PHOSPHATIDYL-ETHANOLAMINE + CPD-16398 = DIACYLGLYCEROL + CPD-16401
